Inhibiting Cytoprotective Autophagy in Cancer Therapy: An Update on Pharmacological Small-Molecule Compounds
Inhibiting Cytoprotective Autophagy in Cancer Therapy: An Update on Pharmacological Small-Molecule Compounds. Lijuan Zhang, et al. Front Pharmacol. 2022;13:966012. PMC9403721, F1

An overview of the modulation of autophagy. The initiation of autophagy is controlled by the ULK1 kinase complex that integrates stress signals from mTORC1 and AMPK. When mTORC1 kinase activity is inhibited, ULK1 is activated and binding with multiple ATG proteins like ATG101, ATG13, and FIP200 to engage the formation of phagophore. Then, the ULK1 complex activates the autophagosome formation by the phosphorylation of VPS34 and Beclin-1, which forms a PI3K-III complex. Beclin 1 interacts with factors (Ambra1, Bif-1, UVRAG, and ATG14L) that modulate its binding to VPS34 whose lipid kinase activity is essential for autophagy. Cellular concentrations of the initiation complex are also under the control of an ubiquitination cascade regulated by the deubiquitination peptidases USP10 and USP13. In addition, the LC3 system is required for autophagosome transport and maturation. In the autophagosome maturation, pro-LC3 could be cleaved by ATG4B with assistance of ATG3 and ATG7 as well as ATG5, ATG12, and ATG16. Mature autophagosomes fuse with lysosomes to degrade their cargo, and recycle essential biomolecules. Some small-molecule compounds can suppress autophagy by targeting early or late stages in the pathway.

Candidate Homo sapiens genes, from OCR of the figure and alias matching: ATG12, ULK1, ATG10, ATG7, UVRAG, ULK2, ATG101, ATG13, ATG3
Candidate Mus musculus genes, from OCR of the figure and alias matching: Atg12, Ulk1, Atg10, Atg7, Uvrag, Ulk2, Atg101, Atg13, Atg3
